Pathway figure: The tobacco PA biosynthetic pathway in the youngest leaf (A), oldest leaf (B), and young roots (C)
Paper: Sites and Regulation of Polyamine Catabolism in the Tobacco Plant. Correlations with Cell Division/Expansion, Cell Cycle Progression, and Vascular Development. Konstantinos A. Paschalidis, et al. Plant Physiol. 2005 Aug;138(4):2174-2184. PMC1183405, F4

Caption: The tobacco PA biosynthetic pathway in the youngest leaf (A), oldest leaf (B), and young roots (C). The endogenous contents of free PAs are depicted by the thickness of their boxes, whereas the soluble specific activities of the catabolic enzymes (in italics) are depicted by the thickness of the corresponding arrows. In the youngest leaf (A), the contents of Put, Spd, and Spm (nmol mg−1 protein), depicted by the corresponding thicknesses of boxes, are 6.8, 7.8, and 2.5, respectively, whereas the specific activities of PMT, DAO, PAO, and POX (mU mg−1 protein), depicted by the corresponding thicknesses of arrows, are 0, 0.0059, 0.0074, and 25,000, respectively (white lines that separate POX arrows mean that cellular POX activities are much higher than the other enzyme specific activities). The thicknesses of boxes and arrows in B and C are depicted proportionally to the respective thicknesses in A. One unit (U) = 1 μmol min−1. a, Any reductant.
